EC 1.14.11.48: xanthine dioxygenase

Other names: alpha-ketoglutarate-dependent xanthine hydroxylase
Class: Oxidoreductases (EC 1.-.-.-) > Acting on paired donors, with incorporation or reduction of molecular oxygen. The oxygen incorporated need not be derived from O2 (EC 1.14.-.-) > With 2-oxoglutarate as one donor, and incorporation of one atom each of oxygen into both donors (EC 1.14.11.-)
Reaction catalysed:
- xanthine + 2-oxoglutarate + O2 = urate + succinate + CO2
Rhea reactions: xanthine + 2-oxoglutarate + O2 = urate + succinate + CO2 (RHEA:43120)
Comments:
- The enzyme, which was characterized from fungi, is specific for xanthine.
Cofactors recorded on its proteins: Fe(2+) (4)

Swiss-Prot proteins (4 in 4 organisms):
- Aspergillus nidulans (Emericella nidulans): xanA (Q4QZZ9)
- Aspergillus nidulans (strain FGSC A4 / ATCC 38163 / CBS 112.46 / NRRL 194 / M139) (Emericella nidulans): xanA (C8VSZ2)
- Neurospora crassa (strain ATCC 24698 / 74-OR23-1A / CBS 708.71 / DSM 1257 / FGSC 987): xan-1 (Q7SEI7)
- Schizosaccharomyces pombe (strain 972 / ATCC 24843) (Fission yeast): xan1 (O74885)
